MNXR158267: Long-Chain-Fatty-Acid Coenzyme A Ligase

Reaction: (7Z)-hexadecenoyl-CoA + diphosphate + H(+) + AMP = 7-Palmitoleic acid + ATP + CoA
Mass and charge balanced.
Compounds:
- (7Z)-hexadecenoyl-CoA (MNXM1101255; chebi:87698), C37H60N7O17P3S, charge -4, SMILES CCCCCCCC/C=C\CCCCCC(=O)SCCNC(=O)CCNC(=O)[C@H](O)C(C)(C)COP(=O)([O-])OP(=O)([O-])OC[C@H]1O[C@@H](N2C=NC3=C2N=CN=C3N)[C@H](O)[C@@H]1OP(=O)([O-])[O-]
- diphosphate (MNXM11; chebi:33019), HO7P2, charge -3, SMILES [H]OP(=O)([O-])OP(=O)([O-])[O-]
- H(+) (MNXM1; mnx:PROTON), H, charge 1, SMILES [H+]
- AMP (MNXM728294; chebi:456215), C10H12N5O7P, charge -2, SMILES NC1=NC=NC2=C1N=CN2[C@@H]1O[C@H](COP(=O)([O-])[O-])[C@@H](O)[C@H]1O
- 7-Palmitoleic acid (MNXM149560; chebi:165483), C16H30O2, charge 0, SMILES CCCCCCCCC/C=C/CCCCC(=O)O
- ATP (MNXM3; chebi:30616), C10H12N5O13P3, charge -4, SMILES NC1=NC=NC2=C1N=CN2[C@@H]1O[C@H](COP(=O)([O-])OP(=O)([O-])OP(=O)([O-])[O-])[C@@H](O)[C@H]1O
- CoA (MNXM727276; chebi:57287), C21H32N7O16P3S, charge -4, SMILES CC(C)(COP(=O)([O-])OP(=O)([O-])OC[C@H]1O[C@@H](N2C=NC3=C2N=CN=C3N)[C@H](O)[C@@H]1OP(=O)([O-])[O-])[C@@H](O)C(=O)NCCC(=O)NCCS

The same reaction in each source database:
- BiGG HMR_0233 (Long-Chain-Fatty-Acid Coenzyme A Ligase): AMP C10H12N5O7P + Diphosphate + 7Z-Hexadecenoyl Coenzyme A = ATP C10H12N5O13P3 + Coenzyme A + 7Z-Hexadecenoic Acid
- BiGG HMR_2951 (Long-Chain-Fatty-Acid Coenzyme A Ligase): AMP C10H12N5O7P + Diphosphate + 7Z-Hexadecenoyl Coenzyme A = Coenzyme A + ATP C10H12N5O13P3 + 7Z-Hexadecenoic Acid
- VMH HMR_0233: ATP + Coenzyme A + (E)-6-Hexadecenoic acid => AMP + Diphosphate + 7Z-Hexadecenoyl Coenzyme A
- VMH HMR_2951: ATP + Coenzyme A + (E)-6-Hexadecenoic acid => AMP + Diphosphate + 7Z-Hexadecenoyl Coenzyme A
